Reaction: Dihydroneopterin phosphate + H2O = Dihydroneopterin + phosphate
Mass and charge balanced.

The same reaction in each source database:
- ModelSEED: Phosphate + Dihydroneopterin = H2O + Dihydroneopterin phosphate
- ModelSEED: H2O + Dihydroneopterin phosphate = Phosphate + Dihydroneopterin

Names: R04621; DNMPPA; Dihydroneopterinmonophosphatedephosphorylase; DIHYDRONEOPTERIN-MONO-P-DEPHOS-RXN; reac_290
EC numbers: 3.6.1.-
Source identifiers: ModelSEED rxn03168, ModelSEED rxn30654
MetaNetX MNXR198128
